Proposed antifibrotic mechanism of G
The aqueous extract of Gentianella acuta improves isoproterenol-induced myocardial fibrosis via inhibition of the TGF-β1/Smads signaling pathway. Hong-Xia Yang, et al. Int J Mol Med. 2020 Jan;45(1):223-233. PMC6889944, F7

The proposed antifibrotic mechanism of G. acuta in ISO-induced myocardial fibrosis in rats. Myocardial injury activates the TGF-β/Smads pro-fibrotic signaling pathway. G. acuta inhibits TGF-β1 expression, downregulates TβRI expression and TβRI and II phosphorylation levels, suppresses Smad expression and phosphorylation activation, and causes a decrease in ISO-induced α-SMA, collagens I and III expression in heart tissues. The results indicate that G. acuta improves ISO-induced myocardial fibrosis via inhibition of the TGF-β1/Smads signaling pathway. P-Smad, phosphorylated-mothers against decapentaplegic homolog; ISO, isoproter-enol; G. acuta, Gentianella acuta; P-TβR, phosphorylated- TGF-β receptor.

Text mining of the figure suggests these Homo sapiens genes: SMAD2, SMAD3, SMAD4
